RXRG, retinoid X receptor, gamma (Homo sapiens)
===============================================

Lipid-related gene in the LIPID MAPS Proteome Database (LMP001083). Gene ID 6258. UniProt P48443, F1T097.

Synonyms: NR2B3; RXRC
Map Location: 1q22-q23
Summary: This gene encodes a member of the retinoid X receptor (RXR) family of nuclear receptors which are involved in mediating the antiproliferative effects of retinoic acid (RA). This receptor forms dimers with the retinoic acid, thyroid hormone, and vitamin D receptors, increasing both DNA binding and transcriptional function on their respective response elements. This gene is expressed at significantly lower levels in non-small cell lung cancer cells. Alternatively spliced transcript variants have been described. [provided by RefSeq, Jun 2010]
Function: Receptor for retinoic acid. Retinoic acid receptors bind as heterodimers to their target response elements in response to their ligands, all-trans or 9-cis retinoic acid, and regulate gene expression in various biological processes. The RAR/RXR heterodimers bind to the retinoic acid response elements (RARE) composed of tandem 5'-AGGTCA-3' sites known as DR1-DR5. The high affinity ligand for RXRs is 9-cis retinoic acid (By similarity).
Similarity: Belongs to the nuclear hormone receptor family. NR2 subfamily.
Similarity: Contains 1 nuclear receptor DNA-binding domain.
Subcellular Location: Nucleus {ECO
Subunit: Homodimer. Heterodimer with a RAR molecule. Binds DNA preferentially as a RAR/RXR heterodimer.
KEGG pathways: Thyroid hormone signaling pathway
GO function: 9-cis retinoic acid receptor activity (TAS); sequence-specific DNA binding (IEA); steroid hormone receptor activity (IEA); zinc ion binding (IEA)
GO process: gene expression (TAS); heart development (IEA); neuron differentiation (IEA); peripheral nervous system development (IEA); positive regulation of transcription from RNA polymerase II promoter (IEA); regulation of myelination (IEA); response to retinoic acid (IEA); skeletal muscle tissue development (IEA); transcription initiation from RNA polymerase II promoter (TAS)
GO component: nucleoplasm (TAS)
Domains: Nuclear hormone receptor, ligand-binding; Nuclear hormone receptor, ligand-binding, core; Nuclear/hormone receptor activator site AF-1; Retinoid X receptor/HNF4; Steroid hormone receptor; Zinc finger, NHR/GATA-type; Zinc finger, nuclear hormone receptor-type